MNXR195115: reaction in the MetaNetX namespace

Reaction: Sep-tRNA(Cys) + SepRS-SepCysS complex = Enzyme-ligand complex
Not balanced or not checked.
Compounds:
- Sep-tRNA(Cys) (MNXM1137439; sabiorkM:32080)
- SepRS-SepCysS complex (MNXM1137441; sabiorkM:32082)
- Enzyme-ligand complex (MNXM162296; sabiorkM:29030)

The same reaction in each source database:
- SABIO-RK 15726: Sep-tRNA(Cys) + SepRS-SepCysS complex = Enzyme-ligand complex
